Pathway figure: Ras-dependent regulation of the Schwann cell cycle
Paper: Regulation of the Cell Cycle in Normal and Pathological Glia. BETH STEVENS, et al. Neuroscientist. 2002 Apr;8(2):93-97. PMC6591718, Fig. 2

Caption: Model for Ras-dependent regulation of the Schwann cell cycle. A, Transient activation of Ras by axonal mitogens induces cyclin D1 expression through activation of the Ras/Raf/ MAPK pathway. Coactivation of the PKA-cAMP pathway is required for sustaining cyclin D1 levels and cell cycle progression in Schwann cells.B, Robust or sustained Ras activity can induce cell cycle arrest via the p53-dependent induction of the CKI, p21CIP. Cell cycle arrest is also mediated via the inhibitory actions of tumor suppressor proteins, such as the NF1 protein, neurofibromin.C, Uncontrolled proliferation and tumor formation occurs when these negative growth controls are antagonized by oncogenes, such as SV40 or Myc, or mutations in tumor suppressor proteins.
